Warfarin
Gallus gallus, Comparative Toxicogenomics Database, MeSH D014859

Warfarin results in decreased activity of protein:
- ARSL (PMID 15246527)
